Growth/differentiation factor 2 (gene GDF2, UniProt Q9UK05, HMDBP14512); also called GDF-2, Bone morphogenetic protein 9, BMP-9

Organism: Homo sapiens
Specific function: Potent circulating inhibitor of angiogenesis. Signals through the type I activin receptor ACVRL1 but not other Alks. Signaling through SMAD1 in endothelial cells requires TGF-beta coreceptor endoglin/ENG.
Domains: TGF_beta (PF00019), TGFb_propeptide (PF00688)

Associated metabolites
TGF-beta

Pathways
Cytokine-cytokine receptor interaction (map04060)

Gene Ontology
Biological process: positive regulation of BMP signaling pathway; positive regulation of interleukin-8 production; BMP signaling pathway; negative regulation of endothelial cell proliferation; negative regulation of endothelial cell migration; blood vessel morphogenesis; vasculogenesis; negative regulation of DNA replication; osteoblast differentiation; cellular response to BMP stimulus; positive regulation of cartilage development; negative regulation of DNA biosynthetic process; activin receptor signaling pathway; positive regulation of endothelial cell differentiation; pathway-restricted SMAD protein phosphorylation; positive regulation of pathway-restricted SMAD protein phosphorylation; branching involved in blood vessel morphogenesis; negative regulation of blood vessel endothelial cell migration; SMAD protein signal transduction; cellular iron ion homeostasis; angiogenesis; positive regulation of transcription, DNA-dependent; negative regulation of angiogenesis; negative regulation of cell growth; ossification; positive regulation of endothelial cell proliferation; positive regulation of transcription from RNA polymerase II promoter; cartilage development; positive regulation of angiogenesis
Cellular component: extracellular vesicular exosome; extracellular space; extracellular region
Molecular function: growth factor activity; cytokine activity

References
PMID 15489334, PMID 15164054, PMID 18309101, PMID 20628059, PMID 21737454, PMID 22799562, PMID 21710321, PMID 23300529, PMID 15851468, PMID 22718755, PMID 25237187, PMID 28564608, PMID 23972370